diacylglyceryl-N,N,N-trimethylhomoserine biosynthesis (MetaCyc pathway; reactions matched in BKMS-react)

- no enzyme assigned: 1,2-Diacyl-sn-glycerol + S-Adenosyl-L-methionine <=> Diacylglycerylhomoserine + 5'-Methylthioadenosine
   note: S-adenosylmethionine-diacylglycerol 3-amino-3-carboxypropyl transferase; natural substrates, generic
   ids: KEGG R09072; MetaCyc RXN-12347
- no enzyme assigned;  (EC 2.1.1.M42): Diacylglycerylhomoserine + 3 S-Adenosyl-L-methionine <=> Diacylglyceryl-N,N,N-trimethylhomoserine + 3 S-Adenosyl-L-homocysteine
   note: S-adenosylmethionine-diacylglycerolhomoserine-N-methyltransferase   three-step reaction; natural substrates, generic
   ids: KEGG R09073; MetaCyc RXN-12348
Gene names in square brackets are Swiss-Prot proteins with that EC number.